Pathway figure: Celastrol: An Update on Its Hepatoprotective Properties and the Linked Molecular Mechanisms
Paper: Celastrol: An Update on Its Hepatoprotective Properties and the Linked Molecular Mechanisms. Mengzhen Li, et al. Front Pharmacol. 2022;13:857956. PMC9013942, F3
Text mining of the figure suggests these Homo sapiens genes: BAX, SRC, JAK1, JAK2, STAT3, MIR224, E2F1, CCND1, CXCR4, ROCK2

Caption: The molecular mechanisms of celastrol in liver cancer (edited by Biorender software). Celastrol exert anticancer effect by restraining their cell growth, metastasis, and inflammatory response, while boosting ER stress, apoptosis, and autophagy depending on modulated different signaling pathways. Firstly, celastrol can activate cancer cell apoptosis through inhibiting JAK2 and STAT3 phosphorylation, then downregulated BCL-2 family proteins (Bcl-2 and Bcl-xl) and upregulated caspase family proteins (caspase 3 and caspase 9). Secondly, celastrol repressed tumor cell proliferation by suppressing cyclin D1 and c-myc through E2F1 and STAT3; Lastly, celastrol prohibited tumor metastasis by NF-κB signaling pathway modulated MMP-2 and MMP-9 through the CXCR4-related signaling pathway, as well as the ROCK2-mediated phosphorylation of ezrin at Thr567. ER, endoplasmic reticulum; JAK1, Janus kinase1; JAK2, Janus kinase2; STAT3, signal transducer and activator of transcription 3; Bcl-2, B-cell lymphoma-2; PI3K, phosphatidylinositol-3-kinase; AKT, protein kinase B; NF-kB, nuclear factor kappa B; MMP2, Matrix metallopeptidase 2; MMP9, Matrix metallopeptidase 9; circ_SLIT3, circRNA slit guidance ligand 3; ROCK2, Rho Associated Coiled-Coil Containing Protein kinase 2.
